# non-homologous end joining factor IFFO
KEGG ortholog K28738
Symbol: IFFO

Genes in model organisms:
  Homo sapiens (human): IFFO2, IFFO1
  Rattus norvegicus (rat): Iffo1, Iffo2
